ARID1A (Homo sapiens): relations recorded in Comparative Toxicogenomics Database
Gene-to-gene relations here were derived automatically, often by joining two papers through a shared chemical. They need not mean that one gene acts on the other.

ARID1A has its expression controlled by CYP3A4 [PMID 33884520]; NOG [PMID 27188386].
ARID1A has its state changed by OGA.
ARID1A is affected by 2,2',4,4'-Tetrabromodiphenyl ether [PMID 31675489]; 2,4,6-tribromophenol [PMID 31675489]; 2,4-dibromophenyl 2,4,6-tribromophenyl ether [PMID 31675489]; 3,3',5,5'-tetrabromobisphenol A [PMID 31675489]; Arsenic Trioxide [PMID 28318385]; CGP 52608 [PMID 28238834]; FR900359 [PMID 37730182]; Lactic Acid [PMID 30851411]; Mercury [PMID 19937285]; Resveratrol [PMID 23557933]; Zinc deficiency [PMID 18356318]; aflatoxin B1 [PMID 27153756, 30157460]; aristolochic acid A [PMID 33212167]; benzo[a]pyrene diol epoxide I [PMID 19150397, 20018196, 20382639]; bisphenol A [PMID 31601247, 31675489]; butanal [PMID 26079696]; cadmium atom [PMID 35301059]; caffeine [PMID 35688186]; cisplatin [PMID 27594783]; cobalt dichloride [PMID 19376846]; coumarin [PMID 35688186]; crocidolite asbestos [PMID 17331233]; decabromodiphenyl ether [PMID 31675489]; diazinon [PMID 22964155]; dicrotophos [PMID 28302478].
ARID1A is affected by diuron [PMID 35967413]; dorsomorphin [PMID 27188386]; enzyme inhibitor [PMID 23301498]; formaldehyde [PMID 20655997]; fulvestrant [PMID 24169358, 31601247]; hexadecanoic acid [PMID 28073184]; indometacin [PMID 16984733]; methylmercury chloride [PMID 26272509, 27188386]; paracetamol [PMID 21420995, 33387578]; perfluorooctanoic acid [PMID 26879310]; promegestone [PMID 19609353]; quercetin [PMID 35688186]; trichostatin A [PMID 28542535]; valproic acid [PMID 29154799].
ARID1A is in a complex with PGR; RORA.